EC 2.1.1.56: mRNA (guanine-N7)-methyltransferase (BRENDA) (part 3 of 4)

Variants (continued):
- E1764A (mutation abolishes both guanine-N-7 (G-N-7) and ribose 2'-O methylation methylation); vesicular stomatitis virus [Zhang 2010]
- E1996A (the mutant shows severely reduced activity compared to the wild type enzyme); Sudan ebolavirus [Martin 2018]
- E217A (mutants retains 59% of wild-type N-7 (methylation of N-7 position of guanine) activity); Dengue virus [Dong 2010]
- E225A (growth at all temperatures except at 37°C); Encephalitozoon cuniculi [Hausmann 2005]
- E225A (no growth at 37°C); Encephalitozoon cuniculi [Zheng 2006]
- E225D (growth at all temperatures); Encephalitozoon cuniculi [Hausmann 2005]
- E225Q (growth at all temperatures); Encephalitozoon cuniculi [Hausmann 2005]
- E24A-25A temperature-sensitive vD12 allele, does not grow at 37°C; Vaccinia virus [Schwer 2006]
- E258A (TbCmt1 mutant is unable to support methylation at levels of input protein sufficient to convert all the input substrate to the methylated form by wild-type TbCmt1, specific activity is less than 0.1% of the wild-type activity); Trypanosoma brucei [Hall 2006]
- E275A/N276A modest defect, grows well at 19, 30 and 34°C, but slowly at 37°C; Vaccinia virus [Schwer 2006]
- E34A (the mutant shows about 70% N7 MTase activity as compared to the wild type protein); West Nile virus [Dong 2008]
- E763A (the mutant enzyme has 16% of wild type activity); Vaccinia virus [Zheng 2008b]
- E763D (the mutant enzyme has 1% of wild type activity); Vaccinia virus [Zheng 2008b]
- E763Q (the mutant enzyme has 32% of wild type activity); Vaccinia virus [Zheng 2008b]
- E816A (the mutant enzyme has 76% of wild type activity); Vaccinia virus [Zheng 2008b]
- F133A (the mutant shows about 99% N7 MTase activity as compared to the wild type protein); West Nile virus [Dong 2008]
- F141A (lethal); Encephalitozoon cuniculi [Zheng 2006]
- F141A (site-directed mutagenesis, no complementation of the yeast abd1DELTA mutant, mutation is lethal in vivo); Encephalitozoon cuniculi [Fabrega 2004]
- F141A (suppresses methyltransferase activity to less than 3% of the wild-type level, in vivo lethality correlates with loss of catalytic activity); Encephalitozoon cuniculi [Hausmann 2005]
- F141A/R142A grows slowly at 19 and 30°C and fails to grow at 34°C or higher; Vaccinia virus [Schwer 2006]
- F141A/R142A temperature-sensitive vD12 allele, does not grow above 34°C; Vaccinia virus [Schwer 2006]
- F141H (grows well at 25 and 30°C but forms pinpoint colonies at 37°C); Encephalitozoon cuniculi [Zheng 2006]
- F141I (grows well at 25 and 30°C but forms pinpoint colonies at 37°C); Encephalitozoon cuniculi [Zheng 2006]
- F141L (grows as well as the wild-type ECM1 strain at all temperatures); Encephalitozoon cuniculi [Zheng 2006]
- F141N (lethal); Encephalitozoon cuniculi [Zheng 2006]
- F141V (grows well at 25 and 30°C but forms pinpoint colonies at 37°C); Encephalitozoon cuniculi [Zheng 2006]
- F1691A (mutation abolishes both guanine-N-7 (G-N-7) and ribose 2'-O methylation. Alanine substitution results in recombinant virus that does not form plaques and significant diminished viral replication); vesicular stomatitis virus [Zhang 2010]
- F1691W (mutation does not significantly affect the size of viral plaques. Mutant replicates as wild-type VSV. Mutant exhibits 82% of wild-type guanine-N-7 (G-N-7) methylation); vesicular stomatitis virus [Zhang 2010]
- F1691Y (mutation does not significantly affect the size of viral plaques. Mutant replicates as wild-type VSV. Mutant exhibits 85% of wild-type guanine-N-7 (G-N-7) methylation); vesicular stomatitis virus [Zhang 2010]
- F171A (TbCmt1 mutant displays near-wild-type activity); Trypanosoma brucei [Hall 2006]
- F1745A (mutant shows a moderate defect in guanine-N-7 (G-N-7) methylation); vesicular stomatitis virus [Zhang 2010]
- F176A/K177A lethal at all temperatures; Vaccinia virus [Schwer 2006]
- F1816A (mutant does not show a significant defect in guanine-N-7 (G-N-7) methylation); vesicular stomatitis virus [Zhang 2010]
- F214A (growth at all temperatures except at 37°C); Encephalitozoon cuniculi [Hausmann 2005]
- F214A (no growth at 37°C); Encephalitozoon cuniculi [Zheng 2006]
- F214L (growth at all temperatures, slow growth at 37°C); Encephalitozoon cuniculi [Hausmann 2005]
- F44A/L45A modest defect, grows well at 19, 30 and 34°C, but slowly at 37°C; Vaccinia virus [Schwer 2006]
- F556A (the mutant has 1% of wild type activity); Vaccinia virus [Zheng 2008a]
- F556L (the mutant has 3% of wild type activity); Vaccinia virus [Zheng 2008a]
- F609A (the mutant enzyme has 117% of wild type activity); Vaccinia virus [Zheng 2008b]
- F659A (the mutant enzyme has 96% of wild type activity); Vaccinia virus [Zheng 2008b]
- F679A (the mutant enzyme has 5% of wild type activity); Vaccinia virus [Zheng 2008b]
- F679H (the mutant enzyme has 13% of wild type activity); Vaccinia virus [Zheng 2008b]
- F679I (the mutant enzyme has 18% of wild type activity); Vaccinia virus [Zheng 2008b]
- F679L (the mutant enzyme has 55% of wild type activity); Vaccinia virus [Zheng 2008b]
- F679N (the mutant enzyme has 18% of wild type activity); Vaccinia virus [Zheng 2008b]
- F679V (the mutant enzyme has 20% of wild type activity); Vaccinia virus [Zheng 2008b]
- F73A (mutation abolishes the N7-MTase activity on GTP); Severe acute respiratory syndrome-related coronavirus [Jin 2013]
- F73A 91% of wild-type methylation activity; Severe acute respiratory syndrome-related coronavirus [Chen 2013]
- F814A (the mutant enzyme has 99% of wild type activity); Vaccinia virus [Zheng 2008b]
- F815A (the mutant enzyme has 92% of wild type activity); Vaccinia virus [Zheng 2008b]
- G332A (the mutant displays delayed replication kinetics and decreased peak titers relative to the wild type virus. In addition, replication of mutant virus is diminished following treatment of cells with interferon-beta, and mutant genomes are translated less efficiently both in vitro and during viral infection); Murine hepatitis virus [Case 2016]
- G333A (mutation abolishes the N7-MTase activity on GTP); Severe acute respiratory syndrome-related coronavirus [Jin 2013]
- G333A complete loss of methylation activity; Severe acute respiratory syndrome-related coronavirus [Chen 2013]
- G416R 45% of wild-type methylation activity; Severe acute respiratory syndrome-related coronavirus [Chen 2013]
- G600A (in D1 fragment, amino acids 498-844, 4% activity remaining); Vaccinia virus [Mao 1996]
- H144A (growth at all temperatures); Encephalitozoon cuniculi [Hausmann 2005]
- H144A (no effect on yeast growth at 25 or 30°C, although it slowly grows at 37°C); Encephalitozoon cuniculi [Zheng 2006]
- H144A/Y145F (fully functional); Encephalitozoon cuniculi [Zheng 2006]
- H144A/Y145L (defective in vivo, fails to grow at 37°C, forms microcolonies at 30°C, and grows slowly at 25°C); Encephalitozoon cuniculi [Zheng 2006]
- H174A (TbCmt1 mutant displays near-wild-type activity); Trypanosoma brucei [Hall 2006]
- H260A/S261A modest defect, grows well at 19, 30 and 34°C, but very slowly at 37°C; Vaccinia virus [Schwer 2006]
- H268L (the point mutation in the ExoN domain does not significantly interfere with the N7-MTase function); Severe acute respiratory syndrome-related coronavirus [Chen 2009]
- H268L 85% of wild-type methylation activity; Severe acute respiratory syndrome-related coronavirus [Chen 2013]
- H42A (the mutant shows wild type N7 MTase activity); West Nile virus [Dong 2008]
- H682A (in D1 fragment, amino acids 498-844, 4% activity remaining, unable to crosslink the cap in presence of S-adenosyl-L-homocysteine); Vaccinia virus [Mao 1996]
- H682A (the mutant enzyme has less than 1% of wild type activity); Vaccinia virus [Zheng 2008b]
- H682N (the mutant enzyme has 1% of wild type activity); Vaccinia virus [Zheng 2008b]
- H682Q (the mutant enzyme has 4% of wild type activity); Vaccinia virus [Zheng 2008b]
- I332A (15-50% of wild-type activity); Severe acute respiratory syndrome-related coronavirus [Jin 2013]
- I332A 83% of wild-type methylation activity; Severe acute respiratory syndrome-related coronavirus [Chen 2013]
- I47A/S48A modest defect, grows well at 19, 30 and 34°C, but slowly at 37°C; Vaccinia virus [Schwer 2006]
- I95A (site-directed mutagenesis, complementation of the yeast abd1DELTA mutant at 25°C, 30°C, and 37°C, no effect on enzyme function); Encephalitozoon cuniculi [Fabrega 2004]
- I95A/Y124A (site-directed mutagenesis, only slight complementation of the yeast abd1DELTA mutant at 25°C and 30°C, not at 37°C, growth defects); Encephalitozoon cuniculi [Fabrega 2004]
- K111A/R112A modest defect, grows well at 19, 30 and 34°C, but very slowly at 37°C; Vaccinia virus [Schwer 2006]
- K156A viable at 19°C and 30°C, but fails to grow at 34°C; Vaccinia virus [Schwer 2006]
- K156A/L157A lethal at all temperatures; Vaccinia virus [Schwer 2006]
- K1813A (the mutant shows severely reduced activity compared to the wild type enzyme); Sudan ebolavirus [Martin 2018]
- K181A (mutants retains 16% of wild-type N-7 (methylation of N-7 position of guanine) activity); Dengue virus [Dong 2010]
- K1959A (the mutant shows severely reduced activity compared to the wild type enzyme); Sudan ebolavirus [Martin 2018]
- K21A (the mutant shows about 95% N7 MTase activity as compared to the wild type protein); West Nile virus [Dong 2008]
- K223A/D223A modest defect, grows well at 19, 30 and 34°C, but slowly at 37°C; Vaccinia virus [Schwer 2006]
- K267A (grows as well as the wild-type ECM1 strain at all temperatures and is as active as wild-type Ecm1 in GpppA methylation in vitro); Encephalitozoon cuniculi [Zheng 2006]
- K267A (growth at all temperatures); Encephalitozoon cuniculi [Hausmann 2005]
- K336A (15-50% of wild-type activity); Severe acute respiratory syndrome-related coronavirus [Jin 2013]
- K336A 50% of wild-type methylation activity; Severe acute respiratory syndrome-related coronavirus [Chen 2013]
- K41A (the mutant shows about 90% N7 MTase activity as compared to the wild type protein); West Nile virus [Dong 2008]
- K45A (the mutant shows about 105% N7 MTase activity as compared to the wild type protein); West Nile virus [Dong 2008]
- K54A (lethal); Encephalitozoon cuniculi [Zheng 2006]
- K54A (lethal, suppresses methyltransferase activity to less than 3% of the wild-type level, in vivo lethality correlates with loss of catalytic activity); Encephalitozoon cuniculi [Hausmann 2005]
- K54A (site-directed mutagenesis, no complementation of the yeast abd1DELTA mutant, inactive mutant in vivo); Encephalitozoon cuniculi [Fabrega 2004]
- K54Q (lethal); Encephalitozoon cuniculi [Hausmann 2005, Zheng 2006]
- K54R (lethal); Encephalitozoon cuniculi [Hausmann 2005, Zheng 2006]
- K573A (the mutant enzyme has less than 1% of wild type activity); Vaccinia virus [Zheng 2008b]
- K573Q (the mutant enzyme has less than 1% of wild type activity); Vaccinia virus [Zheng 2008b]
- K573R (the mutant enzyme has 1% of wild type activity); Vaccinia virus [Zheng 2008b]
- K607A (the mutant enzyme has101% of wild type activity); Vaccinia virus [Zheng 2008b]
- K607Q (the mutant enzyme has 74% of wild type activity); Vaccinia virus [Zheng 2008b]
- K607R (the mutant enzyme has 13% of wild type activity); Vaccinia virus [Zheng 2008b]
- K61A (mutants retains 34% of wild-type N-7 (methylation of N-7 position of guanine) activity); Dengue virus [Dong 2010]
- K61A 97% of wild-type methylation activity; Severe acute respiratory syndrome-related coronavirus [Chen 2013]
- K75A (no growth at 37°C); Encephalitozoon cuniculi [Zheng 2006]
- K75A (site-directed mutagenesis, some complementation of the yeast abd1DELTA mutant at 25°C and 30°C, not at 37°C, temperature-sensitive phenotype); Encephalitozoon cuniculi [Fabrega 2004]
- K75Q (slow growth at all temperatures); Encephalitozoon cuniculi [Hausmann 2005]
- K75R (growth at all temperatures); Encephalitozoon cuniculi [Hausmann 2005]
- K81A (lethal); Encephalitozoon cuniculi [Zheng 2006]
- K81A (site-directed mutagenesis, no complementation of the yeast abd1DELTA mutant, mutation is lethal in vivo); Encephalitozoon cuniculi [Fabrega 2004]
- K81Q (lethal); Encephalitozoon cuniculi [Hausmann 2005, Zheng 2006]
- K81R (lethal); Encephalitozoon cuniculi [Hausmann 2005, Zheng 2006]
- K83A (TbCmt1 mutant is unable to support methylation at levels of input protein sufficient to convert all the input substrate to the methylated form by wild-type TbCmt1, specific activity is less than 0.1% of the wild-type activity); Trypanosoma brucei [Hall 2006]
- L167A viable at 19°C and 30°C, but fails to grow at 34°C; Vaccinia virus [Schwer 2006]
- L16A (the mutant shows about 110% N7 MTase activity as compared to the wild type protein); West Nile virus [Dong 2008]
- L16A/P17A temperature-sensitive vD12 allele, forms small colonies at 19°C and fails to grow at 30°C or higher; Vaccinia virus [Schwer 2006]
- L1757A (mutant does not show a significant defect in guanine-N-7 (G-N-7) methylation); vesicular stomatitis virus [Zhang 2010]
- L184A (the mutant shows about 85% N7 MTase activity as compared to the wild type protein); West Nile virus [Dong 2008]
- L216A (site-directed mutagenesis, complementation of the yeast abd1DELTA mutant at 25°C and 30°C, slightly reduced at 37°C, no effect on cell growth); Encephalitozoon cuniculi [Fabrega 2004]
- L419A complete loss of methylation activity; Severe acute respiratory syndrome-related coronavirus [Chen 2013]
- L419R (15-50% of wild-type activity); Severe acute respiratory syndrome-related coronavirus [Jin 2013]
- N120A/N121A modest defect, grows well at 19, 30 and 34°C, but slowly at 37°C; Vaccinia virus [Schwer 2006]
- N126A/N127A modest defect, grows well at 19, 30 and 34°C, but very slowly at 37°C; Vaccinia virus [Schwer 2006]
- N1692A (mutant shows a moderate defect in guanine-N-7 (G-N-7) methylation); vesicular stomatitis virus [Zhang 2010]
- N256A 97% of wild-type methylation activity; Severe acute respiratory syndrome-related coronavirus [Chen 2013]
- N334A 89% of wild-type methylation activity; Severe acute respiratory syndrome-related coronavirus [Chen 2013]
- N388A 83% of wild-type methylation activity; Severe acute respiratory syndrome-related coronavirus [Chen 2013]
- N42A-Y43A temperature-sensitive vD12 allele, does not grow at 37°C; Vaccinia virus [Schwer 2006]
- N50A (site-directed mutagenesis, complementation of the yeast abd1DELTA mutant at 25°C and 30°C, slightly reduced at 37°C, only modest growth defects); Encephalitozoon cuniculi [Fabrega 2004]
- N50A/Y284A (site-directed mutagenesis, no complementation of the yeast abd1DELTA mutant, mutation is lethal in vivo); Encephalitozoon cuniculi [Fabrega 2004]
- N51A (no growth at 37°C); Encephalitozoon cuniculi [Zheng 2006]
- N51A (site-directed mutagenesis, no complementation of the yeast abd1DELTA mutant at 25°C and 30°C, not at 37°C); Encephalitozoon cuniculi [Fabrega 2004]
- N51D (lethal); Encephalitozoon cuniculi [Hausmann 2005, Zheng 2006]
- N54A/R55A modest defect, grows well at 19 and 30°C, but slowly at 34 and very slowly at 37°C; Vaccinia virus [Schwer 2006]
- N550A (the mutant has 3% of wild type activity); Vaccinia virus [Zheng 2008a]
- N550D (the mutant has 19% of wild type activity); Vaccinia virus [Zheng 2008a]
- N550Q (the mutant has 10% of wild type activity); Vaccinia virus [Zheng 2008a]
- N570A (the mutant enzyme has 37% of wild type activity); Vaccinia virus [Zheng 2008b]
- N570D (the mutant enzyme has 21% of wild type activity); Vaccinia virus [Zheng 2008b]
- N570Q (the mutant enzyme has 73% of wild type activity); Vaccinia virus [Zheng 2008b]
- N601A (the mutant enzyme has 32% of wild type activity); Vaccinia virus [Zheng 2008b]
- P158A/T159A temperature-sensitive vD12 allele, only grows at 19°C; Vaccinia virus [Schwer 2006]
- P1709A (mutant does not show a significant defect in guanine-N-7 (G-N-7) methylation); vesicular stomatitis virus [Zhang 2010]
- P175A (grows as well as the wild-type ECM1 strain at all temperatures); Encephalitozoon cuniculi [Zheng 2006]
- P335A (mutation abolishes the N7-MTase activity on GTP); Severe acute respiratory syndrome-related coronavirus [Jin 2013]
- P335A 61% of wild-type methylation activity; Severe acute respiratory syndrome-related coronavirus [Chen 2013]
- P35A/S36A modest defect, grows well at 19, 30 and 34°C, but slowly at 37°C; Vaccinia virus [Schwer 2006]
- Q114A (the mutant shows about 97% N7 MTase activity as compared to the wild type protein); West Nile virus [Dong 2008]
- Q678A (the mutant enzyme has 55% of wild type activity); Vaccinia virus [Zheng 2008b]
- R106A (lethal); Encephalitozoon cuniculi [Hausmann 2005, Zheng 2006]
- R106A (site-directed mutagenesis, only slight complementation of the yeast abd1DELTA mutant at 25°C and 30°C, not at 37°C); Encephalitozoon cuniculi [Fabrega 2004]
- R106K (lethal); Encephalitozoon cuniculi [Hausmann 2005, Zheng 2006]
- R106Q (lethal); Encephalitozoon cuniculi [Hausmann 2005, Zheng 2006]
- R213A (the mutant shows about 30% N7 MTase activity as compared to the wild type protein); West Nile virus [Dong 2008]
- R280A-R281A modest defect, grows well at 19, 30 and 34°C, but slowly at 37°C; Vaccinia virus [Schwer 2006]
- R310A (mutation abolishes the N7-MTase activity on GTP); Severe acute respiratory syndrome-related coronavirus [Jin 2013]
- R310A complete loss of methylation activity; Severe acute respiratory syndrome-related coronavirus [Chen 2013]
- R37A (the mutant shows about 5% N7 MTase activity as compared to the wild type protein); West Nile virus [Dong 2008]
- R44A (the mutant shows about 65% N7 MTase activity as compared to the wild type protein); West Nile virus [Dong 2008]
- R47A (site-directed mutagenesis, complementation of the yeast abd1DELTA mutant at 25°C and 30°C, slightly reduced at 37°C); Encephalitozoon cuniculi [Fabrega 2004]
- R47A/K75A (site-directed mutagenesis, no complementation of the yeast abd1DELTA mutant, mutation is lethal in vivo); Encephalitozoon cuniculi [Fabrega 2004]
- R548A (the mutant has 59% of wild type activity); Vaccinia virus [Zheng 2008a]
- R560A (the mutant has 18% of wild type activity); Vaccinia virus [Zheng 2008a]
- R560K (the mutant has 84% of wild type activity); Vaccinia virus [Zheng 2008a]
- R560Q (the mutant has 84% of wild type activity); Vaccinia virus [Zheng 2008a]
- R562A (the mutant has 10% of wild type activity); Vaccinia virus [Zheng 2008a]
- R562K (the mutant has 25% of wild type activity); Vaccinia virus [Zheng 2008a]
- R562Q (the mutant has 23% of wild type activity); Vaccinia virus [Zheng 2008a]
- R57A (the mutant shows about 10% N7 MTase activity as compared to the wild type protein); West Nile virus [Dong 2008]
- R59A (grows as well as the wild-type ECM1 strain at all temperatures and is as active as wild-type Ecm1 in GpppA methylation in vitro); Encephalitozoon cuniculi [Zheng 2006]
- R59A (growth at all temperatures); Encephalitozoon cuniculi [Hausmann 2005]
- R632K (the mutant enzyme has 72% of wild type activity); Vaccinia virus [Zheng 2008b]
- R632Q (the mutant enzyme has 58% of wild type activity); Vaccinia virus [Zheng 2008b]
- R655A (the mutant has 31% of wild type activity); Vaccinia virus [Zheng 2008a]
- R794A (the mutant has 124% of wild type activity); Vaccinia virus [Zheng 2008a]
- R808A (the mutant has 142% of wild type activity); Vaccinia virus [Zheng 2008a]
- R84A (grows as well as the wild-type ECM1 strain at all temperatures and is as active as wild-type Ecm1 in GpppA methylation in vitro); Encephalitozoon cuniculi [Zheng 2006]
- R84A (growth at all temperatures); Encephalitozoon cuniculi [Hausmann 2005]
- R84A (mutation abolishes the N7-MTase activity on GTP); Severe acute respiratory syndrome-related coronavirus [Jin 2013]
- R84A (the mutant shows about 3% N7 MTase activity as compared to the wild type protein); West Nile virus [Dong 2008]
- R84A 6% of wild-type methylation activity; Severe acute respiratory syndrome-related coronavirus [Chen 2013]
- S1693A (mutant shows a moderate defect in guanine-N-7 (G-N-7) methylation); vesicular stomatitis virus [Zhang 2010]
- S1827A (mutant shows a moderate defect in guanine-N-7 (G-N-7) methylation); vesicular stomatitis virus [Zhang 2010]
- S186A/D187A modest defect, grows well at 19, 30 and 34°C, but very slowly at 37°C; Vaccinia virus [Schwer 2006]
- S569A (the mutant enzyme has 39% of wild type activity); Vaccinia virus [Zheng 2008b]
- T216A (the mutant shows wild type N7 MTase activity); West Nile virus [Dong 2008]
- T428A (15-50% of wild-type activity); Severe acute respiratory syndrome-related coronavirus [Jin 2013]
- T428A 27% of wild-type methylation activity; Severe acute respiratory syndrome-related coronavirus [Chen 2013]
- V241A (TbCmt1 mutant displays near-wild-type activity); Trypanosoma brucei [Hall 2006]
- V242A (TbCmt1 mutant displays near-wild-type activity); Trypanosoma brucei [Hall 2006]
- V55A (the mutant shows about 50% N7 MTase activity as compared to the wild type protein); West Nile virus [Dong 2008]
- V750A (the mutant enzyme has 59% of wild type activity); Vaccinia virus [Zheng 2008b]
- W1744A (mutant does not show a significant defect in guanine-N-7 (G-N-7) methylation); vesicular stomatitis virus [Zhang 2010]
- W189A/L190A temperature-sensitive vD12 allele, does not grow at 37°C; Vaccinia virus [Schwer 2006]
- W677A (the mutant enzyme has 4% of wild type activity); Vaccinia virus [Zheng 2008b]
- W86A (mutation abolishes the N7-MTase activity on GTP); Severe acute respiratory syndrome-related coronavirus [Jin 2013]
- W86A complete loss of methylation activity; Severe acute respiratory syndrome-related coronavirus [Chen 2013]
- W87A (the mutant shows about 10% N7 MTase activity as compared to the wild type protein); West Nile virus [Dong 2008]
- Y124A (no growth at 37°C); Encephalitozoon cuniculi [Zheng 2006]
- Y124A (site-directed mutagenesis, complementation of the yeast abd1DELTA mutant at 25°C and 30°C, not at 37°C, temperature-sensitive phenotype); Encephalitozoon cuniculi [Fabrega 2004]
- Y124F (growth at all temperatures, slow growth at 37°C); Encephalitozoon cuniculi [Hausmann 2005]
- Y145A (lethal); Encephalitozoon cuniculi [Hausmann 2005, Zheng 2006]
- Y145F (grows as well as the wild-type ECM1 strain at all temperatures); Encephalitozoon cuniculi [Zheng 2006]
- Y145F (growth at all temperatures); Encephalitozoon cuniculi [Hausmann 2005]
- Y145H (grows as well as the wild-type ECM1 strain at all temperatures); Encephalitozoon cuniculi [Zheng 2006]
- Y145I (intermediate phenotype of slow growth at 25 and 30°C and microcolony formation at 37°C); Encephalitozoon cuniculi [Zheng 2006]
- Y145L (grows as well as the wild-type ECM1 strain at all temperatures); Encephalitozoon cuniculi [Zheng 2006]
- Y145L (growth at all temperatures); Encephalitozoon cuniculi [Hausmann 2005]
- Y145S (lethal); Encephalitozoon cuniculi [Hausmann 2005, Zheng 2006]
- Y145V (lethal); Encephalitozoon cuniculi [Zheng 2006]
- Y1650A (mutation abolishes both guanine-N-7 (G-N-7) and ribose 2'-O methylation. Alanine substitution results in recombinant virus that does not form plaques and significant diminished viral replication); vesicular stomatitis virus [Zhang 2010]
- Y1650F (mutation does not significantly affect the size of viral plaques. Mutant replicates as wild-type VSV. Mutant exhibits 88% of wild-type guanine-N-7 (G-N-7) methylation); vesicular stomatitis virus [Zhang 2010]
- Y1650W (mutation does not significantly affect the size of viral plaques. Mutant replicates as wild-type VSV. Mutant exhibits 90% of wild-type guanine-N-7 (G-N-7) methylation); vesicular stomatitis virus [Zhang 2010]
- Y175A (TbCmt1 mutant shows 3% of wild-type activity); Trypanosoma brucei [Hall 2006]
- Y1835A (mutant does not show a significant defect in guanine-N-7 (G-N-7) methylation); vesicular stomatitis virus [Zhang 2010]
- Y212A (growth at all temperatures except at 37°C); Encephalitozoon cuniculi [Hausmann 2005]
- Y212A (no growth at 37°C); Encephalitozoon cuniculi [Zheng 2006]
- Y212F (growth at all temperatures); Encephalitozoon cuniculi [Hausmann 2005]
- Y220A (the mutant shows about 30% N7 MTase activity as compared to the wild type protein); West Nile virus [Dong 2008]
- Y246A (TbCmt1 mutant shows 2% of wild-type activity); Trypanosoma brucei [Hall 2006]
- Y254A (the mutant shows about 110% N7 MTase activity as compared to the wild type protein); West Nile virus [Dong 2008]
- Y258A-V259A modest defect, grows well at 19, 30 and 34°C, but slowly at 37°C; Vaccinia virus [Schwer 2006]
- Y284A (site-directed mutagenesis, some complementation of the yeast abd1DELTA mutant at 25°C and 30°C, not at 37°C, slow growth phenotype); Encephalitozoon cuniculi [Fabrega 2004]
- Y368A (mutation abolishes the N7-MTase activity on GTP); Severe acute respiratory syndrome-related coronavirus [Jin 2013]
- Y368A complete loss of methylation activity; Severe acute respiratory syndrome-related coronavirus [Chen 2013]
- Y39A/G40A temperature-sensitive vD12 allele, does not grow at 37°C; Vaccinia virus [Schwer 2006]
- Y420A (15-50% of wild-type activity); Severe acute respiratory syndrome-related coronavirus [Jin 2013]
- Y420A 5% of wild-type methylation activity; Severe acute respiratory syndrome-related coronavirus [Chen 2013]
- Y555A (the mutant has 2% of wild type activity); Vaccinia virus [Zheng 2008a]
- Y555F (the mutant has 94% of wild type activity); Vaccinia virus [Zheng 2008a]
- Y555L (the mutant has 2% of wild type activity); Vaccinia virus [Zheng 2008a]
- Y555S (the mutant has 4% of wild type activity); Vaccinia virus [Zheng 2008a]
- Y608A (the mutant enzyme has 3% of wild type activity); Vaccinia virus [Zheng 2008b]
- Y608F (the mutant enzyme has 74% of wild type activity); Vaccinia virus [Zheng 2008b]
- Y608L (the mutant enzyme has 62% of wild type activity); Vaccinia virus [Zheng 2008b]
- Y608S (the mutant enzyme has 2% of wild type activity); Vaccinia virus [Zheng 2008b]
- Y683A (in D1 fragment, amino acids 498-844, 0.05% activity remaining, unable to crosslink the cap in presence of S-adenosyl-L-homocysteine); Vaccinia virus [Mao 1996]
- Y683F (in D1 fragment, amino acids 498-844, 4% activity remaining); Vaccinia virus [Mao 1996]
- Y683S (in D1 fragment, amino acids 498-844, catalytically defective, unable to crosslink the cap in presence of S-adenosyl-L-homocysteine); Vaccinia virus [Mao 1996]
- Y764A (the mutant enzyme has 18% of wild type activity); Vaccinia virus [Zheng 2008b]
- Y836A (the mutant enzyme has 15% of wild type activity); Vaccinia virus [Zheng 2008b]

Subunits:
- isolated methyltransferase domain shows a lower but kinetically equivalent activity than the complete enzyme, which is highly enhanced by association with the D12 subunit; Vaccinia virus [Higman 1994, Mao 1994]
- primary sequence, sequence comparison with other species, enzyme-ligand structures; Encephalitozoon cuniculi [Fabrega 2004]
- subunit organisation of the mRNA capping enzyme complex; Vaccinia virus [Cong 1992]
- the methyl/guanylyltransferase complex on vaccinia virus dissociates into two subunits of MW 31400 and 95000 by action of SDS-PAGE; Vaccinia virus [Martin 1975a]
- x * 39000, SDS-PAGE of His-tagged TbCmt1; Trypanosoma brucei [Hall 2006]
- x * 56000, SDS-PAGE; Chikungunya virus [Kaur 2018]
- x * 59000, SDS-PAGE; Sudan ebolavirus [Martin 2018]
- x * 60000, SDS-PAGE; Homo sapiens, Severe acute respiratory syndrome-related coronavirus [Aouadi 2017]
- x * 65000, SDS-PAGE; Homo sapiens [Dunn 2019]
- x * 75000, GST-tagged enzyme, SDS-PAGE; Homo sapiens [Trotman 2017]
- dimer (1 * 31000 + 1 * 95000, SDS-PAGE); Vaccinia virus [Cong 1992]
- heterodimer (the guanine-N7 methyltransferase domain of vaccinia virus mRNA capping enzyme is a heterodimer composed of a catalytic subunit and a stimulatory subunit, X-ray crystallography); Vaccinia virus [Zheng 2008b]
- monomer (1 * 40000, SDS-PAGE); Encephalitozoon cuniculi [Hausmann 2005]
- monomer (1 * 49000, SDS-PAGE); Saccharomyces cerevisiae [Locht 1983]

References:
[Martin 1975a] Martin, S.A.; Paoletti, E.; Moss, B. Purification of mRNA guanylyltransferase and mRNA (guanine-7-) methyltransferase from vaccinia virions (1975), J. Biol. Chem., 250, 9322-9329.
[Cong 1992] Cong, P.; Shuman, S. Methyltransferase and subunit association domains of vaccinia virus mRNA capping enzyme (1992), J. Biol. Chem., 267, 16424-16429.
[Locht 1983] Locht, C.; Beaudart, J.L.; Delcour, J. Partial purification and characterization of mRNA (guanine-7-) methyltransferase from the yeast Saccharomyces cerevisiae (1983), Eur. J. Biochem., 134, 117-121.
[Higman 1994] Higman, M.A.; Christen, L.A.; Niles, E.G. The mRNA (guanine-7-)methyltransferase domain of the vaccinia virus mRNA capping enzyme. Expression in Escherichia coli and structural and kinetic comparison to the intact capping enzyme (1994), J. Biol. Chem., 269, 14974-14981.
[Mao 1994] Mao, X.; Shuman, S. Intrinsic RNA (guanine-7) methyltransferase activity of the vaccinia virus capping enzyme D1 subunit is stimulated by the D12 subunit. Identification of amino acid residues in the D1 protein required for subunit association and methyl group transfer (1994), J. Biol. Chem., 269, 24472-24479.
[Mao 1996] Mao, X.; Shuman, S. Vaccinia virus mRNA (guanine-7-)methyltransferase: mutational effects on cap methylation and AdoHcy-dependent photo-crosslinking of the cap to the methyl acceptor site (1996), Biochemistry, 35, 6900-6910.
[Fabrega 2004] Fabrega, C.; Hausmann, S.; Shen, V.; Shuman, S.; Lima, C.D. Structure and mechanism of mRNA cap (guanine-N7) methyltransferase (2004), Mol. Cell, 13, 77-89.
[Hausmann 2005] Hausmann, S.; Zheng, S.; Fabrega, C.; Schneller, S.W.; Lima, C.D.; Shuman, S. Encephalitozoon cuniculi mRNA cap (guanine N-7) methyltransferase: methyl acceptor specificity, inhibition BY S-adenosylmethionine analogs, and structure-guided mutational analysis (2005), J. Biol. Chem., 280, 20404-20412.
[Zheng 2006] Zheng, S.; Hausmann, S.; Liu, Q.; Ghosh, A.; Schwer, B.; Lima, C.D.; Shuman, S. Mutational analysis of Encephalitozoon cuniculi mRNA cap (guanine-N7) methyltransferase, structure of the enzyme bound to sinefungin, and evidence that cap methyltransferase is the target of sinefungins antifungal activity (2006), J. Biol. Chem., 281, 35904-35913.
[Hall 2006] Hall, M.P.; Ho, C.K. Characterization of a Trypanosoma brucei RNA cap (guanine N-7) methyltransferase (2006), RNA, 12, 488-497.
[Schwer 2006] Schwer, B.; Shuman, S. Genetic analysis of poxvirus mRNA cap methyltransferase: suppression of conditional mutations in the stimulatory D12 subunit by second-site mutations in the catalytic D1 subunit (2006), Virology, 352, 145-156.
[Zheng 2008a] Zheng, S.; Shuman, S. Mutational analysis of vaccinia virus mRNA cap (guanine-N7) methyltransferase reveals essential contributions of the N-terminal peptide that closes over the active site (2008), RNA, 14, 2297-2304.
[Dong 2008] Dong, H.; Ren, S.; Zhang, B.; Zhou, Y.; Puig-Basagoiti, F.; Li, H.; Shi, P.Y. West Nile virus methyltransferase catalyzes two methylations of the viral RNA cap through a substrate-repositioning mechanism (2008), J. Virol., 82, 4295-4307.
[Chen 2009] Chen, Y.; Cai, H.; Pan, J.; Xiang, N.; Tien, P.; Ahola, T.; Guo, D. Functional screen reveals SARS coronavirus nonstructural protein nsp14 as a novel cap N7 methyltransferase (2009), Proc. Natl. Acad. Sci. USA, 106, 3484-3489.
[Zheng 2008b] Zheng, S.; Shuman, S. Structure-function analysis of vaccinia virus mRNA cap (guanine-N7) methyltransferase (2008), RNA, 14, 696-705.
[Dong 2010] Dong, H.; Chang, D.C.; Xie, X.; Toh, Y.X.; Chung, K.Y.; Zou, G.; Lescar, J.; Lim, S.P.; Shi, P.Y. Biochemical and genetic characterization of dengue virus methyltransferase (2010), Virology, 405, 568-578.
[Zhang 2010] Zhang, X.; Wei, Y.; Ma, Y.; Hu, S.; Li, J. Identification of aromatic amino acid residues in conserved region VI of the large polymerase of vesicular stomatitis virus is essential for both guanine-N-7 and ribose 2-O methyltransferases (2010), Virology, 408, 241-252.
[Chen 2013] Chen, Y.; Tao, J.; Sun, Y.; Wu, A.; Su, C.; Gao, G.; Cai, H.; Qiu, S., Wu, Y.; Ahola, T., Guo, D. Structure-function analysis of severe acute respiratory syndrome coronavirus RNA cap guanine-N7-methyltransferase (2013), J. Virol., 87, 6296-6305.
[Jin 2013] Jin, X.; Chen, Y.; Sun, Y.; Zeng, C.; Wang, Y.; Tao, J.; Wu, A.; Yu, X.; Zhang, Z.; Tian, J.; Guo, D. Characterization of the guanine-N7 methyltransferase activity of coronavirus nsp14 on nucleotide GTP (2013), Virus Res., 176, 45-52.
[Aouadi 2017] Aouadi, W.; Eydoux, C.; Coutard, B.; Martin, B.; Debart, F.; Vasseur, J.J.; Contreras, J.M.; Morice, C.; Querat, G.; Jung, M.L.; Canard, B.; Guillemot, J.C.; Decroly, E. Toward the identification of viral cap-methyltransferase inhibitors by fluorescence screening assay (2017), Antiviral Res., 144, 330-339 .
[Case 2016] Case, J.B.; Ashbrook, A.W.; Dermody, T.S.; Denison, M.R. Mutagenesis of S-adenosyl-L-methionine-binding residues in coronavirus nsp14 N7-methyltransferase demonstrates differing requirements for genome translation and resistance to innate immunity (2016), J. Virol., 90, 7248-7256 .
[Trotman 2017] Trotman, J.B.; Giltmier, A.J.; Mukherjee, C.; Schoenberg, D.R. RNA guanine-7 methyltransferase catalyzes the methylation of cytoplasmically recapped RNAs (2017), Nucleic Acids Res., 45, 10726-10739 .
[Martin 2018] Martin, B.; Coutard, B.; Guez, T.; Paesen, G.C.; Canard, B.; Debart, F.; Vasseur, J.J.; Grimes, J.M.; Decroly, E. The methyltransferase domain of the Sudan ebolavirus L protein specifically targets internal adenosines of RNA substrates, in addition to the cap structure (2018), Nucleic Acids Res., 46, 7902-7912 .
[Dunn 2019] Dunn, S.; Lombardi, O.; Lukoszek, R.; Cowling, V.H. Oncogenic PIK3CA mutations increase dependency on the mRNA cap methyltransferase, RNMT, in breast cancer cells (2019), Open Biology, 9, 190052 .
[Kaur 2018] Kaur, R.; Mudgal, R.; Narwal, M.; Tomar, S. Development of an ELISA assay for screening inhibitors against divalent metal ion dependent alphavirus capping enzyme (2018), Virus Res., 256, 209-218 .